Gpr146: innate immunity interactions
Curated in InnateDB. Organism: Mus musculus.

- Stat4 interacts with Gpr146 (transcriptional regulation; Gpr146 dna). chromatin immunoprecipitation array, CD4-positive helper T cell, PMID 19710469